8-O-Methyltetrangulol
KEGG compound C12398

Properties:
- Formula: C20H14O4
- Exact mass: 318.0892
- Mol weight: 318.32

Reactions:
- Tetrangulol <=> 8-O-Methyltetrangulol (R06651)
- 8-O-Methyltetrangulol <=> 19-Hydroxy-8-O-methyltetrangulol (R06652)

Pathways:
- Biosynthesis of type II polyketide products (map01057)

Classification:
- Lipids > PK  Polyketides > PK08 Angucyclines

Cross-references:
- PubChem: 582788
- ChEBI: 31145
- 3DMET: B04481
- NIKKAJI: J326.580C
